fenpyroximate
Cricetulus griseus, Comparative Toxicogenomics Database, MeSH C415144

Interactions in context:
- fenpyroximate inhibits the reaction [Doxycycline results in increased activity of RORC protein] (PMID 30818834)
